Organism: Mus musculus
Assembly: Homodimer

Components:
- Cebpa (CCAAT/enhancer-binding protein alpha, UniProt P53566), 2 copies

Evidence: biological system reconstruction evidence based on orthology evidence used in manual assertion (ECO:0005544)
References: PMID 8657121, PMID 23850759, PMID 23661758, PMID 28186491

Complex: bZIP transcription factor complex, Cebpa-Cebpa
Complex Portal accession: CPX-67
Also called: C/EBPalpha complex

Transcription factor complex which binds to a specific DNA consensus sequence to regulate transcription. The DNA recognition sequence depends on the composition of the bZIP dimer with the complex either binding to the preferred region of one of the partners or to a novel bZIP cognate site. This complex regulates the expression of genes involved in immune and inflammatory responses, binding to the regulatory regions of several acute-phase and cytokines genes and probably playing a role in the regulation of acute-phase reaction, inflammation and hemopoiesis.

Properties: Dimerization is mediated by the basic leucine-zipper (bZIP) 60-80 amino acid domain, consisting of a highly conserved DNA binding basic region and a more diversified leucine zipper dimerization region. The latter domain adopts an alpha helical structure where leucine, or leucine-like, side chains line up on the same side of the helix and interact with the alpha helix of the leucine zipper of the other family member to enable dimer formation. DNA binding specificity appears to be linked to low-affinity binding sites which guide transcription factors to their cognate target sites.

Gene Ontology: RNA polymerase II transcription regulatory region sequence-specific DNA binding (GO:0000977); DNA-binding transcription activator activity, RNA polymerase II-specific (GO:0001228); nucleus (GO:0005634); positive regulation of transcription by RNA polymerase II (GO:0045944); C/EBP complex (GO:1990647)